Regulon: AcoR regulon
Species: Bacillus pumilus SAFR-032
Database: RegPrecise 3
Biological process: Acetoin utilization
Effector: Acetoin
Regulator family: Fis
Regulator locus tag: BPUM_0455
Regulog: AcoR - Bacillales
Regulator type: Transcription factor
Regulation mode: activator
Size: 4 genes in 1 operons
Method: comparative genomics reconstruction; positions are relative to the first gene's start codon

Regulated operons:
Operon acoA-acoB-acoC-acoL
  Site: GACAAATAGAGATTCAAGTCTCATTTTGTCTC at -140 (score 7.7)
  acoA (BPUM_0451): Acetoin dehydrogenase E1 component alpha-subunit (EC 1.2.4.-)
  acoB (BPUM_0452): Acetoin dehydrogenase E1 component beta-subunit (EC 1.2.4.-)
  acoC (BPUM_0453): Dihydrolipoamide acetyltransferase component (E2) of acetoin dehydrogenase complex (EC 2.3.1.-)
  acoL (BPUM_0454): Dihydrolipoamide dehydrogenase of acetoin dehydrogenase (EC 1.8.1.4)
